Curated chemical-gene interactions, Comparative Toxicogenomics Database
Organism: Mus musculus

Effects on cell and tissue processes:
- the compound results in increased apoptotic process, in Cerebral Cortex, Neurons, Cells, Cultured (PMID 9930745)
- the compound inhibits the reaction [ferric chloride results in increased cell death], in Cerebral Cortex, Neurons, Cells, Cultured (PMID 9930745)
- the compound inhibits the reaction [ferric chloride results in increased membrane lipid catabolic process], in Cerebral Cortex, Neurons, Cells, Cultured (PMID 9930745)
- the compound analog inhibits the reaction [Kainic Acid results in increased negative regulation of neuron projection arborization], in Spinal Cord, Motor Neurons, Cells, Cultured (PMID 29937981)
- the compound inhibits the reaction [Kainic Acid results in increased negative regulation of neuron projection arborization], in Spinal Cord, Motor Neurons, Cells, Cultured (PMID 29937981)
- the compound analog inhibits the reaction [Kainic Acid results in decreased neurofilament cytoskeleton organization], in Cerebral Cortex, Neurons, Cells, Cultured (PMID 29937981)
- the compound analog inhibits the reaction [[Kainic Acid results in decreased neurofilament cytoskeleton organization] which results in decreased expression of MAP2 protein], in Cerebral Cortex, Neurons, Cells, Cultured (PMID 29937981)
- the compound analog inhibits the reaction [Kainic Acid inhibits the reaction [Potassium Chloride results in increased positive regulation of voltage-gated calcium channel activity]], in Cerebral Cortex, Neurons, Cells, Cultured (PMID 29937981)
- the compound inhibits the reaction [Kainic Acid inhibits the reaction [Potassium Chloride results in increased positive regulation of voltage-gated calcium channel activity]], in Cerebral Cortex, Neurons, Cells, Cultured (PMID 29937981)

Compound: Riluzole (MeSH D019782)
